Enzyme: styrene monooxygenase
EC 1.14.14.11
Class: Oxidoreductases > Acting on paired donors, with incorporation or reduction of molecular oxygen > With reduced flavin or flavoprotein as one donor, and incorporation of one atom of oxygen into the other donor
Systematic name: styrene,FADH2:oxygen oxidoreductase
Also called: StyA; SMO; NSMOA

## Reaction
  styrene + FADH2 + O2 = (S)-2-phenyloxirane + FAD + H2O

## Reactions in KEGG
  Styrene + FADH2 + Oxygen <=> (S)-2-Phenyloxirane + FAD + H2O (R05488)

## Substrates
  styrene; FADH2; O2

## Products
  (S)-2-phenyloxirane; FAD; H2O

## Pathways
  Styrene degradation (map00643)
  Metabolic pathways (map01100)
  Microbial metabolism in diverse environments (map01120)

## Comment
  The enzyme catalyses the first step in the aerobic styrene degradation pathway. It forms a two-component system with a reductase (StyB) that utilizes NADH to reduce flavin-adenine dinucleotide, which is then transferred to the oxygenase.

## Orthologs
  styrene monooxygenase (styA, K14481)

## History
  EC 1.14.14.11 created 2011

## References
  Otto K et al. Biochemical characterization of StyAB from Pseudomonas sp. strain VLB120 as a two-component flavin-diffusible monooxygenase. J Bacteriol 186:5292-302 (2004) PMID:15292130
  Tischler D et al. StyA1 and StyA2B from Rhodococcus opacus 1CP: a multifunctional styrene monooxygenase system. J Bacteriol 192:5220-7 (2010) PMID:20675468
